EC 1.14.19.60: 7-chloro-L-tryptophan 6-halogenase (BRENDA)
Synonyms: KtzR

Protein in Kutzneria sp. 744: ktzR (A8CF74) [Heemstra 2008]
Natural substrates and products in Kutzneria sp. 744: 7-chloro-L-tryptophan + FADH2 + Cl- + O2 + H+ -> 6,7-dichloro-L-tryptophan + FAD + 2 H2O (the enzyme is involved in the biosynthesis of 6,7-dichloro-L-tryptophan, a component of kutznerides (antifungal nonribosomal hexadepsipeptides)) [Heemstra 2008]
Substrates and products in Kutzneria sp. 744: 7-chloro-L-tryptophan + FADH2 + Cl- + O2 + H+ -> 6,7-dichloro-L-tryptophan + FAD + 2 H2O [Heemstra 2008]; L-tryptophan + FADH2 + Cl- + O2 + H+ -> 6-chloro-L-tryptophan + FAD + 2 H2O (kcat/Km for the halogenation of L-tryptophan is less than 1% compared to the value for the halogenation 7-chloro-L-tryptophan) [Heemstra 2008]; KtzR is not active for introduction of chloride to piperazic acid or gamma,delta-dehydropiperazic acid [Heemstra 2008]
KM in Kutzneria sp. 744: 0.114 mM for 7-chloro-L-tryptophan (pH 7.0, 22°C) [Heemstra 2008]; 0.808 mM for L-tryptophan (pH 7.0, 22°C) [Heemstra 2008]
kcat in Kutzneria sp. 744: 0.0013 s-1 for L-tryptophan (pH 7.0, 22°C) [Heemstra 2008]; 0.023 s-1 for 7-chloro-L-tryptophan (pH 7.0, 22°C) [Heemstra 2008]
kcat/KM in Kutzneria sp. 744: 0.0016 mM-1 s-1 for L-tryptophan (pH 7.0, 22°C) [Heemstra 2008]; 0.2 mM-1 s-1 for 7-chloro-L-tryptophan (pH 7.0, 22°C) [Heemstra 2008]
Function in Kutzneria sp. 744: physiological function (the enzyme is involved in the biosynthesis of 6,7-dichloro-L-tryptophan, a component of kutznerides (antifungal nonribosomal hexadepsipeptides)) [Heemstra 2008]
pH optimum in Kutzneria sp. 744: 7 (assay at) [Heemstra 2008]
Temperature optimum in Kutzneria sp. 744: 22 °C (assay at) [Heemstra 2008]
Names used in Kutzneria sp. 744: KtzR [Heemstra 2008]

References:
[Heemstra 2008] Heemstra, J.R. Jr.; Walsh, C.T. Tandem action of the O2- and FADH2-dependent halogenases KtzQ and KtzR produce 6,7-dichlorotryptophan for kutzneride assembly (2008), J. Am. Chem. Soc., 130, 14024-14025.